Pathway figure: Functions of the Drosophila JAK-STAT pathway
Paper: Functions of the Drosophila JAK-STAT pathway. Marc Amoyel, et al. JAKSTAT. 2012 Jul 1;1(3):176-183. PMC3670241, F3
Text mining of the figure suggests these Drosophila melanogaster genes: Pvr, Psc, AdoR, Cir, Adgf-A, Pvf1, hh, ush, upd3

Caption: Figure 3. Hematopoiesis. (A) The lymph gland is the larval hematopoietic organ. In the third larval instar, one large anterior lobe and several smaller posterior lobes are found along the dorsal vessel, interspersed with pericardial cells. In the anterior lobe, there are three distinct zones. Cells in the posterior signaling center (PSC, blue) form the niche for multipotent progenitors called prohemocytes that reside in the medullary zone (MZ, green). Prohemocytes are quiescent and eventually give rise to all Drosophila blood lineages. Differentiation of hemocytes occurs in the cortical zone (CZ, red). Under homeostatic conditions, prohemocytes give rise primarily to plasmatocytes, which are phagocytic cells, and crystal cells, which mediate melanization reactions. Under immune challenge, prohemoctytes give rise to lamellocytes, large flat cells that encapsulate foreign objects. Plasmatocytes constitute more than 90% of differentiated hemocytes, while crystal cells and lamellocytes make up less than 5%. (B) Cells in the PSC (blue) produce soluble proteins like Upd3 and Hedgehog (Hh). Prohemocytes in the MZ (green) respond to Upd and Hh by activating JAK-STAT (pSTAT) and Hh signaling (CiACT), respectively, which keeps these progenitors quiescent. PSC cells also produce Pvf1, which signals to cells in the CZ (red). Pvf1 activates Pvr on differentiating cells in the CZ, which leads directly or indirectly to activation of STAT92E (pSTAT) independently of canonical JAK-STAT signaling. Activated STAT92E increases expression of Adgf-A, a secreted protein. The primary function of Adgf-A is to inactivate extracellular adenosine, which can bind the adenosine receptor AdoR to activate PKA. By contrast, Hh signaling inhibits PKA. Since the level of PKA activity regulates whether CiACT is cleaved into a shorter repressor form (CiR), PKA is a node through which prohemocytes can be regulated to remain quiescent via Hh produced by the niche or a Pvr/STAT/Adgf-A cascade in CZ cells.
